Organism: Mus musculus

Receptors in cell-cell communication lists:
Prlr (Prolactin receptor): listed by CellTalkDB; PMID 28245452

Ligand: Prl3d3